ND4 (NADH dehydrogenase, subunit 4 (complex I))
Signalling relations curated in SPIKE. Organism: Homo sapiens.

- Member of: HP subcomplex (complex)
- Interacts with: APC (Y2H) [PMID 20936779]; GRB2 (Y2H) [PMID 20936779]